Relations of Homo sapiens N-docosanoylsphinganine in HumanCyc, through Pathway Commons
Pathway Commons derived these pairs by rule from the database's reactions. Any PMIDs belong to those reactions, and may not test the pair.

N-docosanoylsphinganine is produced from docosanoyl-CoA(4-); sphinganine(1+).